Methylation of genes and regulation of inflammatory processes on emotional response in young adults with alcoholic parents
Methylation of genes and regulation of inflammatory processes on emotional response in young adults with alcoholic parents. Jamie L. Scholl, et al. Brain Behav Immun Health. 2022 Nov;25:100505. PMC9468507, F5

Pathway analysis model. Each pathway represents a significant regression result with the beginning of the arrow being the dependent variable and the end of the arrow being the independent variable. Beta values and their standard deviations are presented next to each pathway. *significant difference, p < 0.05, **significant difference, p < 0.01.

Automatic matches of the figure's words to Homo sapiens gene names (unchecked): CRP, NR3C1, AIM2
